Pathway figure: Landscape of the natural history of prostate cancer
Paper: The contemporary management of prostate cancer. Deep Chakrabarti, et al. CA Cancer J Clin. 2025 Jun 26;75(6). PMC12593286, F4

Caption: Landscape of the natural history of prostate cancer. 177Lu–PSMA indicates Lutetium‐177 prostate‐specific membrane antigen; ADT, androgen‐deprivation therapy; ARPI, androgen receptor pathway inhibitor; PARPi, poly(adenosine diphosphate ribose) polymerase inhibitor. Image adapted from Servier Medical Art (https://smart.servier.com/), licensed under CC BY 4.0 (https://creativecommons.org/licenses/by/4.0/)
